# CD68
Organism: Homo sapiens
Protein name: Macrosialin

Ligands in cell-cell communication lists:
S100A8 (Protein S100-A8): listed by CellTalkDB, ConnectomeDB2025, LIANA consensus, NicheNet v2; inferred from the human pair; PMID 27312849
S100A9 (Protein S100-A9): listed by CellTalkDB, ConnectomeDB2025, LIANA consensus, NicheNet v2; inferred from the human pair; PMID 27312849